Organism: Bos taurus
Source: PhosphoSitePlus kinase-substrate dataset
Notation: residue and position, then seven residues on each side, with modifiable residues in lower case

Substrates (1):
- ROCK2 (Rho associated coiled-coil containing protein kinase 2): S1133 LHIGLDSsSIGSGPG (in vitro, human kinase); T967 ELTEKDAtIASLEET (in vitro, human kinase); S1099 QAQIAEEsQIRIELQ (in vitro, human kinase); S1374 MKIQQNQsIRRPSRQ (in vitro, human kinase)

Kinase: PLK1 (polo like kinase 1)
